S100a8: innate immunity interactions
Curated in InnateDB. Organism: Mus musculus.

- Complex of 3 interactors (physical association). coimmunoprecipitation, epithelial cell, colonic cancer cell line, PMID 21228116
- Complex of 3 interactors (physical association). surface plasmon resonance, PMID 17767165
- Stat3 interacts with S100a8 (physical association; S100a8 dna). chromatin immunoprecipitation assay, macrophage, ascites, PMID 25098409